# Drug metabolism - cytochrome P450
KEGG reference pathway map00982
Class: Metabolism > Xenobiotics biodegradation and metabolism

## Reactions
Codeine (USP) => Morphine (BAN). Reaction R03697: Morphine + [Oxidized NADPH---hemoprotein reductase] + Formaldehyde + H2O <=> Codeine + [Reduced NADPH---hemoprotein reductase] + Oxygen [EC 1.14.14.1]. Catalysed by cytochrome P450 family 2 subfamily D6 (CYP2D6, K17712). Genes: human 107987478, CYP2D6, CYP2D7.
Morphine (BAN) => Morphine-3-glucuronide. Reaction R08262: Morphine + UDP-glucuronate <=> Morphine-3-glucuronide + UDP [EC 2.4.1.17]. Catalysed by glucuronosyltransferase (UGT, K00699). Genes: human UGT2B11, UGT2A1, UGT2B28, UGT1A10, UGT1A8, UGT1A7, UGT1A6, UGT1A5, UGT1A9, UGT1A4, UGT1A1, UGT1A3, UGT2A2, UGT2B4, UGT2B7, UGT2B10, UGT2B15, UGT2B17, UGT2A3.
Morphine (BAN) => Morphine-6-glucuronide. Reaction R08263: Morphine + UDP-glucuronate <=> Morphine-6-glucuronide + UDP [EC 2.4.1.17]. Catalysed by glucuronosyltransferase (UGT, K00699). Genes: human UGT2B11, UGT2A1, UGT2B28, UGT1A10, UGT1A8, UGT1A7, UGT1A6, UGT1A5, UGT1A9, UGT1A4, UGT1A1, UGT1A3, UGT2A2, UGT2B4, UGT2B7, UGT2B10, UGT2B15, UGT2B17, UGT2A3.
Codeine (USP) => Codeine-6-glucuronide. Reaction R08261: UDP-glucuronate + Codeine <=> UDP + Codeine-6-glucuronide [EC 2.4.1.17]. Catalysed by glucuronosyltransferase (UGT, K00699). Genes: human UGT2B11, UGT2A1, UGT2B28, UGT1A10, UGT1A8, UGT1A7, UGT1A6, UGT1A5, UGT1A9, UGT1A4, UGT1A1, UGT1A3, UGT2A2, UGT2B4, UGT2B7, UGT2B10, UGT2B15, UGT2B17, UGT2A3.
Codeine (USP) => Norcodeine. Reaction R08264: Codeine + [Reduced NADPH---hemoprotein reductase] + Oxygen <=> Norcodeine + Formaldehyde + [Oxidized NADPH---hemoprotein reductase] + H2O [EC 1.14.14.-]. Catalysed by cytochrome P450 family 3 subfamily A4 (CYP3A4, K17689). Genes: human CYP3A4.
Morphine => Normorphine. Reaction R08265: Morphine + [Reduced NADPH---hemoprotein reductase] + Oxygen <=> Normorphine + Formaldehyde + [Oxidized NADPH---hemoprotein reductase] + H2O [EC 1.14.14.1]. Enzyme: unspecific monooxygenase.
Tamoxifen (INN) => Tamoxifen N-oxide. Reaction R08266: Tamoxifen + Oxygen + NADPH + H+ <=> Tamoxifen N-oxide + NADP+ + H2O [EC 1.14.13.8]. Catalysed by dimethylaniline monooxygenase (N-oxide forming) / hypotaurine monooxygenase (FMO, K00485). Genes: human 101060372, FMO1, FMO2, FMO3, FMO4, FMO5; Arabidopsis FMO1, AT5G45180.
Tamoxifen (INN) => Hydroxytamoxifen. Reaction R08267: Tamoxifen + NADPH + Oxygen + H+ <=> Hydroxytamoxifen + NADP+ + H2O [EC 1.14.14.1, 1.14.14.-]. Catalysed by cytochrome P450 family 2 subfamily D6 (CYP2D6, K17712); cytochrome P450 family 2 subfamily C9 (CYP2C9, K17719). Genes: human 107987478, CYP2D6, CYP2D7, CYP2C9.
Reaction R08269: Hydroxytamoxifen <=> Endoxifen [EC 1.14.14.-]. Catalysed by cytochrome P450 family 3 subfamily A4 (CYP3A4, K17689). Genes: human CYP3A4.
Tamoxifen (INN) => N-Desmethyltamoxifen. Reaction R08268: Tamoxifen <=> N-Desmethyltamoxifen [EC 1.14.14.-]. Catalysed by cytochrome P450 family 3 subfamily A4 (CYP3A4, K17689). Genes: human CYP3A4.
N-Desmethyltamoxifen => Endoxifen. Reaction R08270: N-Desmethyltamoxifen + NADPH + Oxygen + H+ <=> Endoxifen + NADP+ + H2O [EC 1.14.14.1]. Catalysed by cytochrome P450 family 2 subfamily D6 (CYP2D6, K17712). Genes: human 107987478, CYP2D6, CYP2D7.
Reaction R08272: N-Desmethyltamoxifen <=> N,N-Didesmethyltamoxifen [EC 1.14.14.-]. Catalysed by cytochrome P450 family 3 subfamily A4 (CYP3A4, K17689). Genes: human CYP3A4.
N-Desmethyltamoxifen => alpha-Hydroxy-N-desmethyltamoxifen. Reaction R08274: N-Desmethyltamoxifen + NADPH + H+ + Oxygen <=> alpha-Hydroxy-N-desmethyltamoxifen + H2O + NADP+ [EC 1.14.14.-]. Catalysed by cytochrome P450 family 3 subfamily A4 (CYP3A4, K17689). Genes: human CYP3A4.
Tamoxifen (INN) => alpha-Hydroxytamoxifen. Reaction R08271: Tamoxifen + NADPH + Oxygen + H+ <=> alpha-Hydroxytamoxifen + NADP+ + H2O [EC 1.14.14.-]. Catalysed by cytochrome P450 family 3 subfamily A4 (CYP3A4, K17689). Genes: human CYP3A4.
Cyclophosphamide (INN) => 4-Hydroxycyclophosphamide. Reaction R08275: Cyclophosphamide + NADPH + H+ + Oxygen <=> 4-Hydroxycyclophosphamide + NADP+ + H2O [EC 1.14.14.-]. Catalysed by cytochrome P450 family 3 subfamily A4 (CYP3A4, K17689); cytochrome P450 family 2 subfamily B6 (CYP2B6, K17709); cytochrome P450 family 2 subfamily C9 (CYP2C9, K17719); cytochrome P450 family 2 subfamily C19 (CYP2C19, K17721). Genes: human CYP3A4, CYP2B6, CYP2C9, CYP2C19.
Reaction R08277: 4-Hydroxycyclophosphamide <=> 4-Ketocyclophosphamide [EC 1.14.14.-]. Catalysed by cytochrome P450 family 3 subfamily A4 (CYP3A4, K17689). Genes: human CYP3A4.
Reaction R08278: 4-Hydroxycyclophosphamide <=> Aldophosphamide.
Reaction R08279: Aldophosphamide <=> Phosphoramide mustard + Acrolein. Non-enzymatic.
Aldophosphamide => 4-Glutathionyl cyclophosphamide. Reaction R08280: Aldophosphamide + Glutathione <=> 4-Glutathionyl cyclophosphamide + H2O [EC 2.5.1.18]. Catalysed by glutathione S-transferase (GST, gst, K00799); prostaglandin-H2 D-isomerase / glutathione transferase (HPGDS, K04097); glutathione S-transferase kappa 1 (GSTK1, K13299); glutathione S-transferase P (GSTP, K23790). Genes: human GSTO2, GSTA5, GSTT4, GSTA1, GSTA2, GSTA3, GSTA4, GSTM1, GSTM2, GSTM3, GSTM4, GSTM5, GSTP1, GSTT1, GSTT2, MGST1, MGST2, MGST3, GSTT2B, GSTO1, HPGDS, GSTK1; budding yeast GTT1, URE2; Arabidopsis GSTF7, GSTF6, GSTF5, GSTF4, GSTU18, ERD9, GSTU24, GSTU25, GSTU26, GSTU13, GSTU14, GSTF14, GSTU28, GSTU15, GSTU16, AT1G65820, GSTU12, GSTU11, GSTU10, GSTU23, GSTU22, GSTU21, GSTU20, GSTU19, GSTF3, GSTU7, GSTU6, GSTU5, GSTU4, GSTU3, GSTU2, GSTU1, GSTF9, GSTF10, GSTF8, GSTF11, GSTU8, GSTU27, GSTL2, ATGSTF13, GSTF2, GSTL1, GSTL3, GSTF12, GSTT1, GSTT3, GSTT2, GSTU9; E. coli gstB, gstA, yfcF.
Aldophosphamide => Alcophosphamide. Reaction R08281: Aldophosphamide + NADH + H+ <=> Alcophosphamide + NAD+ [EC 1.1.1.1]. Catalysed by S-(hydroxymethyl)glutathione dehydrogenase / alcohol dehydrogenase (frmA, ADH5, K00121); alcohol dehydrogenase 1/7 (ADH1_7, K13951); alcohol dehydrogenase 6 (ADH6, K13952); alcohol dehydrogenase, propanol-preferring (adhP, K13953); alcohol dehydrogenase 4 (ADH4, K13980). Genes: human ADH5, ADH1A, ADH1B, ADH1C, ADH7, ADH6, ADH4; budding yeast SFA1, ADH5, ADH3, ADH2, ADH1; Arabidopsis AT1G22430, AT1G22440, AT4G22110, AT5G42250, HOT5; E. coli frmA, adhP.
Aldophosphamide => Carboxyphosphamide. Reaction R08282: Aldophosphamide + NAD+ + H2O <=> Carboxyphosphamide + NADH + H+ [EC 1.2.1.5]. Catalysed by aldehyde dehydrogenase (NAD(P)+) (ALDH3, K00129). Genes: human ALDH3A1, ALDH1A3, ALDH3B1, ALDH3B2.
Reaction R08284: Carboxyphosphamide <=> Nornitrogen mustard.
Aldophosphamide => Carboxyphosphamide. Reaction R08283: Aldophosphamide + NADP+ + H2O <=> Carboxyphosphamide + NADPH + H+ [EC 1.2.1.5]. Catalysed by aldehyde dehydrogenase (NAD(P)+) (ALDH3, K00129). Genes: human ALDH3A1, ALDH1A3, ALDH3B1, ALDH3B2.
Cyclophosphamide (INN) => Chloroacetaldehyde + Dechloroethylcyclophosphamide. Reaction R08276: Cyclophosphamide <=> Dechloroethylcyclophosphamide + Chloroacetaldehyde [EC 1.14.14.-]. Catalysed by cytochrome P450 family 3 subfamily A4 (CYP3A4, K17689). Genes: human CYP3A4.
Ifosfamide (JAN/USP/INN) => 4-Hydroxyifosfamide. Reaction R08285: Ifosfamide + NADPH + H+ + Oxygen <=> 4-Hydroxyifosfamide + NADP+ + H2O [EC 1.14.14.-]. Catalysed by cytochrome P450 family 3 subfamily A4 (CYP3A4, K17689); cytochrome P450 family 2 subfamily B6 (CYP2B6, K17709); cytochrome P450 family 2 subfamily C9 (CYP2C9, K17719); cytochrome P450 family 2 subfamily C19 (CYP2C19, K17721). Genes: human CYP3A4, CYP2B6, CYP2C9, CYP2C19.
Reaction R08288: 4-Hydroxyifosfamide <=> Aldoifosfamide.
Reaction R08289: Aldoifosfamide <=> Isophosphoramide mustard + Acrolein. Non-enzymatic.
Reaction R08290: Aldoifosfamide <=> Alcoifosfamide.
Reaction R08292: Aldoifosfamide <=> Carboxyifosfamide.
Reaction R08291: 4-Hydroxyifosfamide <=> 4-Ketoifosfamide.
Reaction R08286: Ifosfamide <=> Dechloroethylcyclophosphamide + Chloroacetaldehyde [EC 1.14.14.1, 1.14.14.-]. Catalysed by cytochrome P450 family 3 subfamily A4 (CYP3A4, K17689); cytochrome P450 family 3 subfamily A5 (CYP3A5, K17690); cytochrome P450 family 2 subfamily B6 (CYP2B6, K17709). Genes: human CYP3A4, CYP3A5, CYP2B6.
Reaction R08287: Ifosfamide <=> 2-Dechloroethylifosfamide + Chloroacetaldehyde [EC 1.14.14.1, 1.14.14.-]. Catalysed by cytochrome P450 family 3 subfamily A4 (CYP3A4, K17689); cytochrome P450 family 3 subfamily A5 (CYP3A5, K17690); cytochrome P450 family 2 subfamily B6 (CYP2B6, K17709). Genes: human CYP3A4, CYP3A5, CYP2B6.
Lidocaine (JP19/USP/INN) => Monoethylglycinexylidide. Reaction R08293: Lidocaine <=> Monoethylglycinexylidide [EC 1.14.14.1, 1.14.14.-]. Catalysed by cytochrome P450 family 1 subfamily A2 (CYP1A2, K07409); cytochrome P450 family 3 subfamily A4 (CYP3A4, K17689). Genes: human CYP1A2, CYP3A4.
Monoethylglycinexylidide => 2,6-Dimethylaniline. Reaction R08295: Monoethylglycinexylidide + H2O <=> 2,6-Dimethylaniline + N-Ethylglycine [EC 3.1.1.1]. Enzyme: carboxylesterase.
Reaction R08301: 2,6-Dimethylaniline <=> 4-Hydroxy-2,6-dimethylaniline.
Reaction R08302: 2,6-Dimethylaniline <=> 2-Amino-3-methylbenzoate.
Reaction R08296: Monoethylglycinexylidide <=> Glycinexylidide.
Reaction R08299: Glycinexylidide <=> 2,6-Dimethylaniline.
Reaction R08298: Monoethylglycinexylidide <=> 3-Hydroxymonoethylglycinexylidide.
Lidocaine (JP19/USP/INN) => 3-Hydroxylidocaine. Reaction R08294: Lidocaine + NADPH + Oxygen + H+ <=> 3-Hydroxylidocaine + NADP+ + H2O [EC 1.14.14.1, 1.14.14.-]. Catalysed by cytochrome P450 family 1 subfamily A2 (CYP1A2, K07409); cytochrome P450 family 3 subfamily A4 (CYP3A4, K17689). Genes: human CYP1A2, CYP3A4.
Reaction R08297: 3-Hydroxylidocaine <=> 3-Hydroxymonoethylglycinexylidide.
Lidocaine => 2,6-Dimethylaniline. Reaction R08300: Lidocaine + H2O <=> 2,6-Dimethylaniline + N,N-Diethylglycine [EC 3.1.1.1]. Enzyme: carboxylesterase.
Felbamate (USPINN) => p-Hydroxyfelbamate. Reaction R08303: Felbamate + NADPH + H+ + Oxygen <=> p-Hydroxyfelbamate + NADP+ + H2O [EC 1.14.14.-]. Catalysed by cytochrome P450 family 2 subfamily E1 (CYP2E1, K07415); cytochrome P450 family 3 subfamily A4 (CYP3A4, K17689). Genes: human CYP2E1, CYP3A4.
Felbamate (USPINN) => 2-Hydroxyfelbamate. Reaction R08304: Felbamate + NADPH + H+ + Oxygen <=> 2-Hydroxyfelbamate + NADP+ + H2O [EC 1.14.14.-]. Catalysed by cytochrome P450 family 2 subfamily E1 (CYP2E1, K07415); cytochrome P450 family 3 subfamily A4 (CYP3A4, K17689). Genes: human CYP2E1, CYP3A4.
Felbamate => 2-Phenyl-1,3-propanediol monocarbamate. Reaction R08305: Felbamate + H2O <=> 2-Phenyl-1,3-propanediol monocarbamate + CO2 + Ammonia.
2-Phenyl-1,3-propanediol monocarbamate => 3-Carbamoyl-2-phenylpropionaldehyde. Reaction R08306: 2-Phenyl-1,3-propanediol monocarbamate + NAD+ <=> 3-Carbamoyl-2-phenylpropionaldehyde + NADH + H+ [EC 1.1.1.1]. Catalysed by S-(hydroxymethyl)glutathione dehydrogenase / alcohol dehydrogenase (frmA, ADH5, K00121); alcohol dehydrogenase 1/7 (ADH1_7, K13951); alcohol dehydrogenase 6 (ADH6, K13952); alcohol dehydrogenase, propanol-preferring (adhP, K13953); alcohol dehydrogenase 4 (ADH4, K13980). Genes: human ADH5, ADH1A, ADH1B, ADH1C, ADH7, ADH6, ADH4; budding yeast SFA1, ADH5, ADH3, ADH2, ADH1; Arabidopsis AT1G22430, AT1G22440, AT4G22110, AT5G42250, HOT5; E. coli frmA, adhP.
3-Carbamoyl-2-phenylpropionaldehyde => 3-Carbamoyl-2-phenylpropionic acid. Reaction R08307: 3-Carbamoyl-2-phenylpropionaldehyde + NAD+ + H2O <=> 3-Carbamoyl-2-phenylpropionic acid + NADH + H+ [EC 1.2.1.5]. Catalysed by aldehyde dehydrogenase (NAD(P)+) (ALDH3, K00129). Genes: human ALDH3A1, ALDH1A3, ALDH3B1, ALDH3B2.
Reaction R08309: 3-Carbamoyl-2-phenylpropionaldehyde <=> 4-Hydroxy-5-phenyltetrahydro-1,3-oxazin-2-one.
4-Hydroxy-5-phenyltetrahydro-1,3-oxazin-2-one => 5-Phenyl-1,3-oxazinane-2,4-dione. Reaction R08310: 4-Hydroxy-5-phenyltetrahydro-1,3-oxazin-2-one + NAD+ <=> 5-Phenyl-1,3-oxazinane-2,4-dione + NADH + H+ [EC 1.1.1.1]. Catalysed by S-(hydroxymethyl)glutathione dehydrogenase / alcohol dehydrogenase (frmA, ADH5, K00121); alcohol dehydrogenase 1/7 (ADH1_7, K13951); alcohol dehydrogenase 6 (ADH6, K13952); alcohol dehydrogenase, propanol-preferring (adhP, K13953); alcohol dehydrogenase 4 (ADH4, K13980). Genes: human ADH5, ADH1A, ADH1B, ADH1C, ADH7, ADH6, ADH4; budding yeast SFA1, ADH5, ADH3, ADH2, ADH1; Arabidopsis AT1G22430, AT1G22440, AT4G22110, AT5G42250, HOT5; E. coli frmA, adhP.
5-Phenyl-1,3-oxazinane-2,4-dione => 3-Carbamoyl-2-phenylpropionic acid. Reaction R08311: 5-Phenyl-1,3-oxazinane-2,4-dione + H2O <=> 3-Carbamoyl-2-phenylpropionic acid.
Carbamazepine (JP19/USP/INN) => Carbamazepine-10,11-epoxide. Reaction R08312: Carbamazepine + NADPH + H+ + Oxygen <=> Carbamazepine-10,11-epoxide + NADP+ + H2O [EC 1.14.14.1, 1.14.14.-]. Catalysed by cytochrome P450 family 3 subfamily A4 (CYP3A4, K17689); cytochrome P450 family 2 subfamily C8 (CYP2C8, K17718). Genes: human CYP3A4, CYP2C8.
Carbamazepine-10,11-epoxide => Dihydroxycarbazepine. Reaction R08314: Carbamazepine-10,11-epoxide + H2O <=> Dihydroxycarbazepine [EC 3.3.2.-].
Carbamazepine (JP19/USP/INN) => 3-Hydroxycarbamazepine. Reaction R08313: Carbamazepine + NADPH + H+ + Oxygen <=> 3-Hydroxycarbamazepine + NADP+ + H2O [EC 1.14.14.-]. Catalysed by cytochrome P450 family 3 subfamily A4 (CYP3A4, K17689); cytochrome P450 family 2 subfamily B6 (CYP2B6, K17709). Genes: human CYP3A4, CYP2B6.
Reaction R08315: 3-Hydroxycarbamazepine <=> 2,3-Dihydroxycarbamazepine.
Reaction R08316: 2,3-Dihydroxycarbamazepine <=> Carbamazepine-o-quinone.
Reaction R08317: Carbamazepine <=> 2-Hydroxycarbamazepine.
Reaction R08318: 2-Hydroxycarbamazepine <=> 2-Hydroxyiminostilbene [EC 1.14.14.-]. Catalysed by cytochrome P450 family 3 subfamily A4 (CYP3A4, K17689). Genes: human CYP3A4.
Reaction R08319: 2-Hydroxyiminostilbene <=> 2H-Dibenz[b,f]azepin-2-one.
Reaction R08320: 2-Hydroxycarbamazepine <=> 2,3-Dihydroxycarbamazepine.
Reaction R08321: Oxcarbazepine <=> 10-Hydroxycarbazepine.
Reaction R08322: 10-Hydroxycarbazepine <=> Dihydroxycarbazepine.
Reaction R08324: Valproic acid <=> 2-n-Propyl-4-pentenoic acid [EC 1.14.14.-]. Catalysed by cytochrome P450 family 2 subfamily A6 (CYP2A6, K17683); cytochrome P450 family 2 subfamily B6 (CYP2B6, K17709); cytochrome P450 family 2 subfamily C9 (CYP2C9, K17719). Genes: human CYP2A6, CYP2A7, CYP2B6, CYP2C9.
Reaction R08329: 2-n-Propyl-4-pentenoic acid <=> 2-Propyl-2,4-pentadienoic acid.
Valproic acid => 4-Hydroxyvalproic acid. Reaction R08325: Valproic acid + NADPH + H+ + Oxygen <=> 4-Hydroxyvalproic acid + NADP+ + H2O [EC 1.14.14.-]. Catalysed by cytochrome P450 family 2 subfamily A6 (CYP2A6, K17683); cytochrome P450 family 2 subfamily B6 (CYP2B6, K17709); cytochrome P450 family 2 subfamily C9 (CYP2C9, K17719). Genes: human CYP2A6, CYP2A7, CYP2B6, CYP2C9.
Reaction R08330: 4-Hydroxyvalproic acid <=> 2-n-Propyl-4-oxopentanoic acid.
Reaction R08333: 2-n-Propyl-4-oxopentanoic acid <=> 2-Propylsuccinic acid.
Valproic acid => 5-Hydroxyvalproic acid. Reaction R08326: Valproic acid + NADPH + H+ + Oxygen <=> 5-Hydroxyvalproic acid + NADP+ + H2O [EC 1.14.14.-]. Catalysed by cytochrome P450 family 2 subfamily A6 (CYP2A6, K17683); cytochrome P450 family 2 subfamily B6 (CYP2B6, K17709); cytochrome P450 family 2 subfamily C9 (CYP2C9, K17719). Genes: human CYP2A6, CYP2A7, CYP2B6, CYP2C9.
Reaction R08334: 5-Hydroxyvalproic acid <=> 2-Propylglutaric acid.
Valproic acid (USP) => 3-Hydroxyvalproic acid. Reaction R08327: Valproic acid + NADPH + H+ + Oxygen <=> 3-Hydroxyvalproic acid + NADP+ + H2O [EC 1.14.14.-]. Catalysed by cytochrome P450 family 2 subfamily A6 (CYP2A6, K17683). Genes: human CYP2A6, CYP2A7.
Reaction R08335: 3-Hydroxyvalproic acid <=> 3-Oxovalproic acid.
Reaction R08336: Valproic acid <=> 2-n-Propyl-2-pentenoic acid.
Reaction R08338: 2-n-Propyl-2-pentenoic acid <=> 3-Hydroxyvalproic acid.
Reaction R08337: Valproic acid <=> 2-n-Propyl-3-pentenoic acid.
Methadone (BAN) => 2-Ethylidene-1,5-dimethyl-3,3-diphenylpyrrolidine. Reaction R08339: Methadone <=> 2-Ethylidene-1,5-dimethyl-3,3-diphenylpyrrolidine [EC 1.14.14.-]. Catalysed by cytochrome P450 family 3 subfamily A4 (CYP3A4, K17689). Genes: human CYP3A4.
Reaction R08340: 2-Ethylidene-1,5-dimethyl-3,3-diphenylpyrrolidine <=> 2-Ethyl-5-methyl-3,3-diphenyl-1-pyrroline [EC 1.14.14.-]. Catalysed by cytochrome P450 family 3 subfamily A4 (CYP3A4, K17689). Genes: human CYP3A4.
Levomethadyl acetate (USAN) => L-alpha-Acetyl-N-normethadol. Reaction R08341: Levomethadyl acetate <=> L-alpha-Acetyl-N-normethadol [EC 1.14.14.-]. Catalysed by cytochrome P450 family 3 subfamily A4 (CYP3A4, K17689). Genes: human CYP3A4.
Reaction R08342: L-alpha-Acetyl-N-normethadol <=> L-alpha-Acetyl-N,N-dinormethadol [EC 1.14.14.-]. Catalysed by cytochrome P450 family 3 subfamily A4 (CYP3A4, K17689). Genes: human CYP3A4.
Citalopram (USP/INN) => Demethylcitalopram. Reaction R08343: Citalopram <=> Demethylcitalopram [EC 1.14.14.1, 1.14.14.-]. Catalysed by cytochrome P450 family 3 subfamily A4 (CYP3A4, K17689); cytochrome P450 family 2 subfamily D6 (CYP2D6, K17712); cytochrome P450 family 2 subfamily C19 (CYP2C19, K17721). Genes: human CYP3A4, 107987478, CYP2D6, CYP2D7, CYP2C19.
Reaction R08345: Demethylcitalopram <=> Didemethylcitalopram [EC 1.14.14.1]. Catalysed by cytochrome P450 family 2 subfamily D6 (CYP2D6, K17712). Genes: human 107987478, CYP2D6, CYP2D7.
Didemethylcitalopram => Citalopram aldehyde. Reaction R08348: Didemethylcitalopram + H2O + Oxygen <=> Citalopram aldehyde + Ammonia + Hydrogen peroxide [EC 1.4.3.4]. Catalysed by monoamine oxidase (MAO, aofH, K00274). Genes: human MAOA, MAOB.
Citalopram aldehyde => Citalopram propionic acid. Reaction R08349: Citalopram aldehyde + H2O + Oxygen <=> Citalopram propionic acid + Hydrogen peroxide [EC 1.2.3.1]. Catalysed by aldehyde oxidase (AOX, K00157). Genes: human AOX1.
Demethylcitalopram => Citalopram aldehyde. Reaction R08347: Demethylcitalopram + Oxygen + H2O <=> Citalopram aldehyde + Methylamine + Hydrogen peroxide [EC 1.4.3.4]. Catalysed by monoamine oxidase (MAO, aofH, K00274). Genes: human MAOA, MAOB.
Citalopram (USP/INN) => Citalopram N-oxide. Reaction R08344: Citalopram <=> Citalopram N-oxide [EC 1.14.14.1]. Catalysed by cytochrome P450 family 2 subfamily D6 (CYP2D6, K17712). Genes: human 107987478, CYP2D6, CYP2D7.
Citalopram (USP/INN) => Citalopram aldehyde. Reaction R08346: Citalopram + Oxygen + H2O <=> Citalopram aldehyde + Dimethylamine + Hydrogen peroxide [EC 1.4.3.4]. Catalysed by monoamine oxidase (MAO, aofH, K00274). Genes: human MAOA, MAOB.

## Other compounds on the map
Codeine (C06174)
Tamoxifen (C07108)
Methadone (C07163)
Citalopram (C07572)
Cyclophosphamide (C07888)
Levomethadyl acetate (C08012)
Atropaldehyde (C16592)

## References
Kato R and Kamatari T (eds). [Drug Metabolism] (In Japanese) Tokyo Kagaku Dojin (2000)
Gjerde J et al. Identification and quantification of tamoxifen and four metabolites in serum by liquid chromatography-tandem mass spectrometry. J Chromatogr A 1082:6-14 (2005) doi:10.1016/j.chroma.2005.01.004
Buck MB et al. TGFbeta2 and TbetaRII are valid molecular biomarkers for the antiproliferative effects of tamoxifen and tamoxifen metabolites in breast cancer cells. Breast Cancer Res Treat 107:15-24 (2008) doi:10.1007/s10549-007-9526-7
Rodriguez-Antona C and Ingelman-Sundberg M. Cytochrome P450 pharmacogenetics and cancer. Oncogene 25:1679-91 (2006) doi:10.1038/sj.onc.1209377
Zhang J et al. Metabolism and transport of oxazaphosphorines and the clinical implications. Drug Metab Rev 37:611-703 (2005) doi:10.1080/03602530500364023
Kosel M et al. In vitro metabolism of citalopram by monoamine oxidase B in human blood. Eur Neuropsychopharmacol 11:75-8 (2001) doi:10.1016/S0924-977X(00)00128-0
Olesen OV and Linnet K. Studies on the stereoselective metabolism of citalopram by human liver microsomes and cDNA-expressed cytochrome P450 enzymes. Pharmacology 59:298-309 (1999) doi:10.1159/000028333
Rochat B et al. Stereoselective biotransformation of the selective serotonin reuptake inhibitor citalopram and its demethylated metabolites by monoamine oxidases in human liver. Biochem Pharmacol 56:15-23 (1998) PMID:9698084
David AW et al. Foye's Principles of Medicinal Chemistry (5th ed) Lippincott Williams & Wilkins (2002)
Oda Y and Kharasch ED. Metabolism of methadone and levo-alpha-acetylmethadol (LAAM) by human intestinal cytochrome P450 3A4 (CYP3A4): potential contribution of intestinal metabolism to presystemic clearance and bioactivation. J Pharmacol Exp Ther 298:1021-32 (2001)
Wang JS et al. Involvement of CYP1A2 and CYP3A4 in lidocaine N-deethylation and 3-hydroxylation in humans. Drug Metab Dispos 28:959-65 (2000)
Dieckhaus CM et al. Mechanisms of idiosyncratic drug reactions: the case of felbamate. Chem Biol Interact 142:99-117 (2002) doi:10.1016/S0009-2797(02)00057-1
Pearce RE et al. Pathways of carbamazepine bioactivation in vitro. III. The role of human cytochrome P450 enzymes in the formation of 2,3-dihydroxycarbamazepine. Drug Metab Dispos 36:1637-49 (2008) doi:10.1124/dmd.107.019562
Pearce RE et al. Pathways of carbamazepine bioactivation in vitro I. Characterization of human cytochromes P450 responsible for the formation of 2- and 3-hydroxylated metabolites. Drug Metab Dispos 30:1170-9 (2002) doi:10.1124/dmd.30.11.1170
Kumar S et al. Disposition of valproic acid in maternal, fetal, and newborn sheep. II: metabolism and renal elimination. Drug Metab Dispos 28:857-64 (2000)
Bernad T and Joachim M. Hydrolysis in Drug and Prodrug Metabolism: Chemistry, Biochemistry, and Enzymology Wiley-VCH (2003)
PubMed ids linked to this entry: 10575324, 10859160, 10901707, 11226815, 11504799, 12386121, 12399158, 16038189, 16393888, 16550168, 18043895, 18463198, 9698084
